Chrysenes
Homo sapiens, Comparative Toxicogenomics Database, MeSH D002911

Chrysenes results in decreased expression of protein:
- CCL2, CCL3, CCL4, CCL5, CXCL8, VEGFA (PMID 20116850)

Chrysenes results in decreased expression of protein modified form:
- IL6R (PMID 20116850)

Interactions in context:
- AKR1A1 protein results in increased reduction of and affects the activity of Chrysenes (PMID 21910479)
- AKR1B1 protein results in increased reduction of and affects the activity of Chrysenes (PMID 21910479)
- AKR1B10 protein results in increased reduction of and affects the activity of Chrysenes (PMID 21910479)
- AKR1C1 protein results in increased reduction of and affects the activity of Chrysenes (PMID 21910479)
- AKR1C2 protein results in increased reduction of and affects the activity of Chrysenes (PMID 21910479)
- AKR1C3 protein results in increased reduction of and affects the activity of Chrysenes (PMID 21910479)
- AKR1C4 protein results in increased reduction of and affects the activity of Chrysenes (PMID 21910479)
- AKR7A2 protein results in increased reduction of and affects the activity of Chrysenes (PMID 21910479)
- AKR7A3 protein results in increased reduction of and affects the activity of Chrysenes (PMID 21910479)
- [CBR1 protein co-treated with NADP] results in increased reduction of and affects the activity of Chrysenes (PMID 21910479)
- [CBR2 protein co-treated with NADP] results in increased reduction of and affects the activity of Chrysenes (PMID 21910479)
- [Chrysenes binds to and results in decreased activity of ESR2 protein] inhibits the reaction [amurensin G results in increased phosphorylation of NOS3 protein] (PMID 22982565)
- [NQO1 protein co-treated with NADP] results in increased reduction of and affects the activity of Chrysenes (PMID 21910479)

Effects on cell and tissue processes:
- [Chrysenes binds to and results in decreased activity of ESR2 protein] inhibits the reaction [amurensin G affects positive regulation of nitric oxide biosynthetic process], in Urinary Bladder, Cell Line, Tumor (PMID 22982565)
